CLE13
Organism: Arabidopsis thaliana
Protein name: CLAVATA3/ESR (CLE)-related protein 13

Receptors in cell-cell communication lists:
1. AT2G23950: listed by PlantPhoneDB; from literature
2. CLV1 (Receptor protein kinase CLAVATA1): listed by PlantPhoneDB; from STRING
3. CLV2 (Receptor-like protein CLAVATA2): listed by PlantPhoneDB; from literature
4. CRN (Inactive leucine-rich repeat receptor-like protein kinase CORYNE): listed by PlantPhoneDB; from literature